Organism: Homo sapiens
Type: enzyme
EC: 2.3.2.26
General function: Involved in acid-amino acid ligase activity
Domains: C2 (PF00168), HECT (PF00632), WW (PF00397)

## Associated metabolites
Adenosine monophosphate; Pyrophosphate; Adenosine triphosphate; Phosphate

## Gene Ontology
Component: intracellular; cell part
Function: protein binding; acid-amino acid ligase activity; ligase activity, forming carbon-nitrogen bonds; ligase activity; catalytic activity; binding
Process: protein modification process; macromolecule modification; macromolecule metabolic process; metabolic process

## References
PMID 15489334, PMID 12690205, PMID 11181995

Protein: E3 ubiquitin ligase SMURF1 (gene SMURF1, UniProt Q9HCE7, HMDBP09298, locus 7q22.1); also called SubName: SMAD specific E3 ubiquitin protein ligase 1, SubName: SMAD specific E3 ubiquitin protein ligase 1, isoform CRA_c, SubName: Smad-ubiquitin E3 ligase Smurf1-beta